Relations of Homo sapiens USP17L22 in Comparative Toxicogenomics Database, through Pathway Commons

USP17L22 is affected by 2-palmitoylglycerol [PMID 37199045]; methylisothiazolinone [PMID 31629900].